MNXR114687: reaction in the MetaNetX namespace

Reaction: 3-Hydroxy-7,8-dimethoxy-6-isopropoxy-2-naphthoate (MNXM164236) + CoA (MNXM727276) = 3-Hydroxy-7,8-dimethoxy-6-isopropoxy-2-naphthoyl-CoA (MNXM166178)
Not balanced or not checked.

The same reaction in each source database:
- KEGG R11390: 3-Hydroxy-7,8-dimethoxy-6-isopropoxy-2-naphthoate + CoA <=> 3-Hydroxy-7,8-dimethoxy-6-isopropoxy-2-naphthoyl-CoA
